# autoinducer-2 kinase (lsrK, UniProt P77432)

Organism: Escherichia coli K-12
EC: 2.7.1.-

## Function
Catalyzes the phosphorylation of autoinducer 2 (AI-2) to phospho-AI-2, which subsequently inactivates the transcriptional regulator LsrR and leads to the transcription of the lsr operon. Phosphorylates the ring-open form of 4,5-dihydroxy-2,3-pentanedione (DPD), which is the precursor to all AI-2 signaling molecules, at the C5 position (By similarity). Required for the regulation of the lsr operon and many other genes.

## Reactions catalysed
(2R,4S)-2-methyl-2,3,3,4-tetrahydroxytetrahydrofuran + Adenosine triphosphate => Adenosine diphosphate + Hydrogen Ion + (4S)-4-hydroxy-2,3-pentanedione 5-phosphate